Pathway figure: Flux distribution of metabolic reactions associated with energy metabolism across exposure conditions in investigated mice
Paper: Investigating Lipid and Energy Dyshomeostasis Induced by Per- and Polyfluoroalkyl Substances (PFAS) Congeners in Mouse Model Using Systems Biology Approaches. Esraa Gabal, et al. Metabolites. 2025 Aug;15(8). PMC12388551, F5

Caption: Flux distribution of metabolic reactions associated with energy metabolism across exposure conditions in investigated mice. (A) Reaction fluxes of pentose phosphate pathway (PPP), glycolysis, and citric cycle (TCA) in female and male BALB/c mice exposed to PFESA-BP2. Schematic diagram of the biological pathways was acquired from ESCHER database [79], where the orange-colored nodes represent metabolites, and reaction IDs are given to represent enzyme name catalyzing the reaction. (B) Reaction fluxes of fatty acid β-oxidation in mitochondria, including the transport reactions from extracellular and cytosol compartments in WT and PPARα−/− male mice exposed to PFOA and GenX. The pathway schematic diagram was acquired from WikiPathways-(WP3588) database [78] with minor modifications, addressing the reactions of interest and related enzymes. The BIGG reaction IDs are given corresponding to their set of enzymes (highlighted in red color). Statistical analyses were performed using unpaired two-tailed t-tests, using Ctrl group (for panel A) and WT-control group (for panel B) as the respective comparison references. A p-value < 0.05 was considered statistically significant (* p < 0.05, ** p < 0.01, and *** p < 0.005). KO represents the PPARα−/− mice. Low- and high-PFOA are PFOA doses of 0.05 and 0.3 mg/kg.bw/day, respectively
